Pathway figure: Proteomics Complementation of the Rat Uterotrophic Assay for Estrogenic Endocrine Disruptors: A Roadmap of Advancing High Resolution Mass Spectrometry-Based Shotgun Survey to Targeted Biomarker Quantifications
Paper: Proteomics Complementation of the Rat Uterotrophic Assay for Estrogenic Endocrine Disruptors: A Roadmap of Advancing High Resolution Mass Spectrometry-Based Shotgun Survey to Targeted Biomarker Quantifications. Laszlo Prokai, et al. Int J Mol Sci. 2021 Feb;22(4):1686. PMC7914934, F2
Possible Homo sapiens genes, matched automatically to the figure's text: ABCC9, GRM5, F7, GM2A, ABLIM1, SELENBP1, FARSB, HSPB2, BLK, PPP5C, WEE1, CDCA7, NDRG1, CNBP, SRI
Possible Mus musculus genes, matched automatically to the figure's text: Abcc9, Grm5, F7, Gm2a, Ablim1, Selenbp1, Farsb, Hspb2, Blk, Ppp5c, Wee1, Cdca7, Ndrg1, pr, Cnbp, Sri

Caption: Molecular interaction Ingenuity Pathway Analysis (IPA®) network associated with connective tissue development and function, organ morphology, reproductive system development, and function assembled from the E2-regulated uterine proteins TGM2, elongation factor 2 (EEF2), selenium binding protein 1 (SELBP1), and lumican (LUM) in the rat. The shapes (see legend in the blue box) represent molecular classes of the regulated proteins. In the network, red and green colors denote upregulation and downregulation in response to E2 treatment, respectively. The intensity of the color indicates the relative magnitude of fold change in protein expression pattern based on spectral counts. Solid and dashed lines represent direct and indirect interactions, respectively. Abbreviations: ABLIM1, actin binding LIM protein 1; ABCC9, adenosine triphosphate (ATP) binding cassette subfamily C member 9; ACTC1, actin alpha cardiac muscle 1; BLK, proto-oncogene, Src family tyrosine kinase; CDCA7, cell division cycle associated 7; CDK18, cyclin dependent kinase 18; CNBP, CCHC-type zinc finger nucleic acid binding protein; COPE, COPI coat complex epsilon; ESR1, estrogen receptor 1; F7, coagulation factor 7; FARSB, phenylalanyl–tRNA synthetase subunit beta; GDP, guanosine diphosphate; GM2A, ganglioside activator; GRM5, glutamate metabotropic receptor 5; HSPB2, heat shock protein family B (small) member 2; KCNQ5, potassium voltage-gated channel subfamily Q member 5; MCM4, minichromosome maintenance complex component 4; mir, microRNA; MYO9A, myosin IXa; NDRG1, N-myc downstream regulated 1; PADI4, peptidyl arginine deiminase 4; PI3, peptidase inhibitor 3; PLAZR1, phospholipase A2 receptor 1; PNRC1, proline rich nuclear receptor coactivator; PPPP5C, protein phosphatase 5 catalytic subunit; SLC25A15, solute carrier family 25 member 15; TMOD2, tropomodulin 2; WEE1, G2 checkpoint kinase.
